Elastase ES
KEGG drug D04268
Also called: Elaszym (TN)

## Efficacy
Antihyperlipidemic, Cholesterol catabolism enhancer, Lipoprotein lipase (LPL) activator, Lecithin-cholesterol acyltransferase (LCAT) activator

## Targets
LPL
LCAT

## Pathways of the targets
Glycerolipid metabolism (hsa00561)
PPAR signaling pathway (hsa03320)
Cholesterol metabolism (hsa04979)

## Class
Hypolipidemic agent
DG01946  Hypolipidemic agent

## Classification
Therapeutic category of drugs in Japan > 2  Agents affecting individual organs > 21  Cardiovascular agents > 218  Hyperlipidemia agents > 2189  Others
Drug groups > Hypolipidemic agent > DG01946  Hypolipidemic agent
Drug classes > Cardiovascular agent > DG01946  Hypolipidemic agent
Target-based classification of drugs > Enzymes > Transferases (EC2) > Acyltransferases > LCAT
Target-based classification of drugs > Enzymes > Hydrolases (EC3) > Carboxylic-ester hydrolases > LPL

## Comment
Therapeutic category: 2189
Product: D04268<JP>

## Cross-references
CAS: 9004-06-2
PubChem: 17398042
